MNXR135676: R08089

Reaction: AH2 + Geranoyl-CoA = A + Citronellyl-CoA
Not balanced or not checked.
EC numbers: 1.3.99.-

The same reaction in each source database:
- ModelSEED rxn07878 (R08089): A + Citronellyl-CoA = Geranoyl-CoA + AH2
